Caption: Schematic representation of saframycin biosynthetic pathway.
Paper: The Pictet-Spengler Reaction Updates Its Habits. Andrea Calcaterra, et al. Molecules. 2020 Jan;25(2):414. PMC7024544, S74
Pathway figure: Saframycin biosynthetic pathway
